MNXR96236: GDPmannose:chitobiosyldiphosphodolichol beta-D-mannosyltransferase (CHO)

Reaction: GDP + Beta D Mannosyldiacetylchitobiosyldiphosphodolichol = GDP-alpha-D-mannose + N,N'-Diacetylchitobiosyldiphosphodolichol
Not balanced or not checked.
Compounds:
- GDP (MNXM1103285; chebi:58189), C10H12N5O11P2, charge -3, SMILES NC1=NC2=C(N=CN2[C@@H]2O[C@H](COP(=O)([O-])OP(=O)([O-])[O-])[C@@H](O)[C@H]2O)C(=O)N1
- Beta D Mannosyldiacetylchitobiosyldiphosphodolichol (MNXM4485; biggM:macchitppdol)
- GDP-alpha-D-mannose (MNXM1104188; chebi:57527), C16H23N5O16P2, charge -2, SMILES NC1=NC2=C(N=CN2[C@@H]2O[C@H](COP(=O)([O-])OP(=O)([O-])O[C@H]3O[C@H](CO)[C@@H](O)[C@H](O)[C@@H]3O)[C@@H](O)[C@H]2O)C(=O)N1
- N,N'-Diacetylchitobiosyldiphosphodolichol (MNXM738984; biggM:chito2pdol)

The same reaction in each source database:
- BiGG BDMT_cho (GDPmannose:chitobiosyldiphosphodolichol beta-D-mannosyltransferase (CHO)): GDP C10H12N5O11P2 + H+ + Beta-D-Mannosyldiacetylchitobiosyldiphosphodolichol = GDP-D-mannose + N,N'-Diacetylchitobiosyldiphosphodolichol
